Organism: Clostridium botulinum (strain Loch Maree / Type A3)

Sub-pathway: S-adenosylmethioninamine from S-adenosyl-L-methionine
Step 1 of 1: S-adenosylmethionine decarboxylase proenzyme, gene speH (CLK_2779), UniProt B1L242, EC 4.1.1.50
  S-adenosyl-L-methionine + H(+) = S-adenosyl 3-(methylsulfanyl)propylamine + CO2 [RHEA:15981]
  Cofactors: pyruvate
  Evidence for the pathway: by sequence model

Pathway: S-adenosylmethioninamine biosynthesis (amine and polyamine biosynthesis) in Clostridium botulinum (strain Loch Maree / Type A3).
